# RSRP1
Organism: Homo sapiens
Identifier: Q9BUV0
Protein name: Arginine/serine-rich protein 1

Regulation collected from pathway and interaction resources:
1. CLK3 (Dual specificity protein kinase CLK3) acts on RSRP1 [HPRD, HuRI, IntAct, PhosphoPoint, SPIKE; PMID 16189514, 25416956, 31515488, 32296183]
2. AR (Androgen receptor) regulates transcription of RSRP1 [HTRIdb; PMID 20610535]
3. FOXP3 (Forkhead box protein P3) regulates transcription of RSRP1 [HTRIdb; PMID 20554955]
4. Binding partners, no direction known: CLK2 [HINT, HuRI, IntAct; PMID 33961781, 25416956, 31515488, 32296183]

Intercellular roles and location: intracellular